Mitochondrial Uncoupling and Hypoxia as Core Drivers of Adipocyte Dysfunction in Obesity
How Adipocytes Orchestrate Inflammation Within Adipose Tissue?. Romane Higos, et al. Biomolecules. 2026 Jan;16(1). PMC12839144, F3

Mitochondrial Uncoupling and Hypoxia as Core Drivers of Adipocyte Dysfunction in Obesity. In lean adipose tissue, adipocytes are well oxygenated by the surrounding vasculature, allowing efficient coupled mitochondrial respiration. Protons are pumped from the mitochondrial matrix into the intermembrane space, generating the membrane potential required for ATP synthesis. Under these conditions, the adenine nucleotide translocase ANT2 remains minimally active, limiting proton leak and maintaining tightly coupled respiration—a metabolic state that preserves normal insulin sensitivity. In obesity, however, ANT2 activity increases, driving proton leak back into the mitochondrial matrix. This shift enhances uncoupled respiration, reduces mitochondrial membrane potential, and elevates oxygen demand despite a progressively inadequate oxygen supply. The resulting local hypoxia activates HIF1α, which in turn induces fibro-inflammatory gene programs and promotes metabolic reprogramming. Although initially adaptive, chronic activation of this pathway compromises adipocyte plasticity and accelerates tissue dysfunction. The persistent mismatch between oxygen availability and oxygen consumption triggers mitochondrial stress and fosters a fibro-inflammatory environment, ultimately contributing to insulin resistance, a defining feature of metabolic dysfunction in obese adipose tissue. FFA, free fatty acids; pO2, partial pressure of oxygen; HIF-1α, hypoxia-inducible factor 1 alpha; ROS, reactive oxygen species; ANT2, adenine nucleotide translocase 2; LDH, lactate dehydrogenase; GLS, glutaminase; TNFα, tumor necrosis factor alpha; IL-6, interleukin 6; MCP-1, monocyte chemoattractant protein 1 (CCL2). Created in BioRender. Lec, S. (2026) https://BioRender.com/mzxbcnh. (accessed on 2 January 2025)

Possible Homo sapiens genes, matched automatically to the figure's text: HIF1A, GLS, IL6
